Organism: Mus musculus
Source: MitoCarta3.0 (Rath et al. 2021, PMID:33174596)

Members (23):
- Abcb7 (ATP-binding cassette, sub-family B member 7): (inner membrane)
- Bola1 (bolA family member 1): (matrix)
- Bola3 (bolA family member 3): (matrix)
- Cisd1 (CDGSH iron sulfur domain 1): (outer membrane)
- Cisd3 (CDGSH iron sulfur domain 3): (matrix)
- Fdx1 (ferredoxin 1): (matrix)
- Fdx2 (ferredoxin 2): (matrix)
- Fdxr (ferredoxin reductase): (matrix)
- Fxn (frataxin): (matrix)
- Glrx5 (glutaredoxin 5): (matrix)
- Grpel1 (GrpE-like 1, mitochondrial): (matrix)
- Grpel2 (GrpE-like 2, mitochondrial): (matrix)
- Hscb (HscB iron-sulfur cluster co-chaperone): (matrix)
- Hspa9 (heat shock protein family A (Hsp70) member 9): (matrix)
- Iba57 (IBA57 iron-sulfur cluster assembly factor): (matrix)
- Isca1 (iron-sulfur cluster assembly 1): (matrix)
- Isca2 (iron-sulfur cluster assembly 2): (matrix)
- Iscu (iron-sulfur cluster assembly enzyme): (matrix)
- Lyrm4 (LYR motif containing 4): (matrix)
- Ndufab1 (NADH:ubiquinone oxidoreductase subunit AB1): (inner membrane)
- Nfs1 (nitrogen fixation gene 1 (S. cerevisiae)): (matrix)
- Nfu1 (NFU1 iron-sulfur cluster scaffold): (matrix)
- Nubpl (nucleotide binding protein-like): (matrix)

Mitochondrial pathway: Fe-S cluster biosynthesis
Parent terms: is a Metals and cofactors
